Azobenzene‐Based Glycomacrocycles: Synthesis, Photoisomerization, and Photomodulation of Liquid Crystal Helical Pitch with Helix Inversion
PMC12624314
